MNXR115244: acyloxyacyl hydrolase

Reaction: a 3-(acyloxy)acyl group of bacterial toxin (MNXM738789) + H2O (WATER) = a 3-hydroxyacyl group of bacterial toxin (MNXM738799) + a fatty acid (MNXM739618)
Not balanced or not checked.
EC numbers: 3.1.1.77 (acyloxyacyl hydrolase)

The same reaction in each source database:
- MetaCyc 3.1.1.77-RXN: a 3-(acyloxy)acyl group of bacterial toxin + H2O => a 3-hydroxyacyl group of bacterial toxin + a fatty acid + H+
